Histidine biosynthesis bifunctional protein hisIE (hisI, PA5066); also called Phosphoribosyl-AMP cyclohydrolase, PRA-CH, Phosphoribosyl-ATP pyrophosphatase, PRA-PH

Organism: Pseudomonas aeruginosa PAO1
Location: Cytoplasm
General function: Involved in phosphoribosyl-AMP cyclohydrolase activity
Specific function: 1-(5-phosphoribosyl)-ATP + H(2)O = 1-(5- phosphoribosyl)-AMP + diphosphate

Metabolites
1-(5-phosphoribosyl)-5-((5-phosphoribosylamino)methylideneamino)imidazole-4-carboxamide; AICAR; Hydrogen ion; Phosphoribosyl-AMP; Phosphoribosyl-ATP; PhosphoribosylformiminoAICAR-phosphate; Pyrophosphate; Water

Gene Ontology
Function: catalytic activity; cyclohydrolase activity; hydrolase activity; hydrolase activity, acting on acid anhydrides; hydrolase activity, acting on acid anhydrides, in phosphorus-containing anhydrides; hydrolase activity, acting on carbon-nitrogen (but not peptide) bonds; hydrolase activity, acting on carbon-nitrogen (but not peptide) bonds, in cyclic amidines; phosphoribosyl-AMP cyclohydrolase activity; phosphoribosyl-ATP diphosphatase activity; pyrophosphatase activity
Process: cellular amino acid and derivative metabolic process; cellular amino acid metabolic process; cellular metabolic process; histidine biosynthetic process; histidine family amino acid metabolic process; histidine metabolic process; metabolic process